Enzyme: Transferred to 2.2.1.7
EC 4.1.3.37
Class: Lyases > Carbon-carbon lyases > Oxo-acid-lyases

Comment
- Transferred entry: 1-deoxy-D-xylulose 5-phosphate synthase. Now EC 2.2.1.7, 1-deoxy-D-xylulose 5-phosphate synthase

History
- EC 4.1.3.37 created 2001, deleted 2002
